RHEA:18437: 4-(cytidine 5'-diphospho)-2-C-methyl-D-erythritol kinase (part 1 of 3)

Enzyme classification: EC 2.7.1.148, 4-(cytidine 5'-diphospho)-2-C-methyl-D-erythritol kinase
Equation: 4-CDP-2-C-methyl-D-erythritol + ATP = 4-CDP-2-C-methyl-D-erythritol 2-phosphate + ADP + H(+)
Left side:
- 4-CDP-2-C-methyl-D-erythritol [4-CDP-2-C-methyl-D-erythritol(2−)]: CHEBI:57823; formula C14H23N3O14P2, charge -2; SMILES C[C@](O)(CO)[C@H](O)COP(=O)([O-])OP(=O)([O-])OC[C@H]1O[C@@H](n2ccc(N)nc2=O)[C@H](O)[C@@H]1O
- ATP [ATP(4−)]: CHEBI:30616; formula C10H12N5O13P3, charge -4; SMILES Nc1ncnc2c1ncn2[C@@H]1O[C@H](COP(=O)([O-])OP(=O)([O-])OP(=O)([O-])[O-])[C@@H](O)[C@H]1O
Right side:
- 4-CDP-2-C-methyl-D-erythritol 2-phosphate [4-CDP-2-C-methyl-D-erythritol 2-phosphate(4−)]: CHEBI:57919; formula C14H22N3O17P3, charge -4; SMILES C[C@@](CO)(OP(=O)([O-])[O-])[C@H](O)COP(=O)([O-])OP(=O)([O-])OC[C@H]1O[C@@H](n2ccc(N)nc2=O)[C@H](O)[C@@H]1O
- ADP [ADP(3−)]: CHEBI:456216; formula C10H12N5O10P2, charge -3; SMILES Nc1ncnc2c1ncn2[C@@H]1O[C@H](COP(=O)([O-])OP(=O)([O-])[O-])[C@@H](O)[C@H]1O
- H(+) [hydron]: CHEBI:15378; formula H, charge 1; SMILES [H+]
Reaction SMILES (left to right): C[C@](O)(CO)[C@H](O)COP(=O)([O-])OP(=O)([O-])OC[C@H]1O[C@@H](N2C=CC(N)=NC2=O)[C@H](O)[C@@H]1O.NC1=NC=NC2=C1N=CN2[C@@H]1O[C@H](COP(=O)([O-])OP(=O)([O-])OP(=O)([O-])[O-])[C@@H](O)[C@H]1O>>C[C@@](CO)(OP(=O)([O-])[O-])[C@H](O)COP(=O)([O-])OP(=O)([O-])OC[C@H]1O[C@@H](N2C=CC(N)=NC2=O)[C@H](O)[C@@H]1O.NC1=NC=NC2=C1N=CN2[C@@H]1O[C@H](COP(=O)([O-])OP(=O)([O-])[O-])[C@@H](O)[C@H]1O.[H+]
Status: approved, chemically balanced.
Gene Ontology function: GO:0050515 4-(cytidine 5'-diphospho)-2-C-methyl-D-erythritol kinase activity
Cross-references: EcoCyc 2.7.1.148-RXN; MetaCyc 2.7.1.148-RXN; KEGG R05634
Comment: Published in : "Studies on the nonmevalonate pathway: conversion of 4-(cytidine 5′-diphospho)-2-C-methyl-D-erythritol to its 2-phospho derivative by 4-(cytidine 5′-diphospho)-2-C-methyl-D-erythritol kinase." Kuzuyama, T., Takagi, M., Kaneda, K., Watanabe, H., Dairi, T. and Seto, H. Tetrahedron Lett. 41 (2000) 2925–2928.

Enzymes curated in Swiss-Prot (587 proteins, 587 organisms):
- Escherichia coli (strain K12): ispE, 4-diphosphocytidyl-2-C-methyl-D-erythritol kinase (P62615; physiological direction left-to-right; experimental; PMID:10570138, PMID:10655484)
- Thermus thermophilus (strain ATCC 27634 / DSM 579 / HB8): ispE, 4-diphosphocytidyl-2-C-methyl-D-erythritol kinase (P83700; experimental; PMID:12771135)
- Acaryochloris marina (strain MBIC 11017): ispE, 4-diphosphocytidyl-2-C-methyl-D-erythritol kinase (B0CC88; by sequence model)
- Acetivibrio thermocellus (strain ATCC 27405 / DSM 1237 / JCM 9322 / NBRC 103400 / NCIMB 10682 / NRRL B-4536 / VPI 7372) (Clostridium thermocellum): ispE, 4-diphosphocytidyl-2-C-methyl-D-erythritol kinase (A3DI26; by sequence model)
- Acidovorax ebreus (strain TPSY) (Diaphorobacter sp. (strain TPSY)): ispE, 4-diphosphocytidyl-2-C-methyl-D-erythritol kinase (B9ME49; by sequence model)
- Acidovorax sp. (strain JS42): ispE, 4-diphosphocytidyl-2-C-methyl-D-erythritol kinase (A1W4G3; by sequence model)
- Acinetobacter baumannii (strain AB0057): ispE, 4-diphosphocytidyl-2-C-methyl-D-erythritol kinase (B7I7P3; by sequence model)
- Acinetobacter baumannii (strain AB307-0294): ispE, 4-diphosphocytidyl-2-C-methyl-D-erythritol kinase (B7GYQ7; by sequence model)
- Acinetobacter baumannii (strain ACICU): ispE, 4-diphosphocytidyl-2-C-methyl-D-erythritol kinase (B2HUM5; by sequence model)
- Acinetobacter baumannii (strain ATCC 17978 / DSM 105126 / CIP 53.77 / LMG 1025 / NCDC KC755 / 5377): ispE, 4-diphosphocytidyl-2-C-methyl-D-erythritol kinase (A3M2X4; by sequence model)
- Acinetobacter baylyi (strain ATCC 33305 / BD413 / ADP1): ispE, 4-diphosphocytidyl-2-C-methyl-D-erythritol kinase (Q6F8J0; by sequence model)
- Actinobacillus pleuropneumoniae serotype 3 (strain JL03): ispE, 4-diphosphocytidyl-2-C-methyl-D-erythritol kinase (B0BP57; by sequence model)
- Actinobacillus pleuropneumoniae serotype 5b (strain L20): ispE, 4-diphosphocytidyl-2-C-methyl-D-erythritol kinase (A3N0D8; by sequence model)
- Actinobacillus pleuropneumoniae serotype 7 (strain AP76): ispE, 4-diphosphocytidyl-2-C-methyl-D-erythritol kinase (B3H1B7; by sequence model)
- Actinobacillus succinogenes (strain ATCC 55618 / DSM 22257 / CCUG 43843 / 130Z): ispE, 4-diphosphocytidyl-2-C-methyl-D-erythritol kinase (A6VQ56; by sequence model)
- Aeromonas hydrophila subsp. hydrophila (strain ATCC 7966 / DSM 30187 / BCRC 13018 / CCUG 14551 / JCM 1027 / KCTC 2358 / NCIMB 9240 / NCTC 8049): ispE, 4-diphosphocytidyl-2-C-methyl-D-erythritol kinase (A0KN01; by sequence model)
- Aeromonas salmonicida (strain A449): ispE, 4-diphosphocytidyl-2-C-methyl-D-erythritol kinase (A4SK61; by sequence model)
- Agrobacterium fabrum (strain C58 / ATCC 33970) (Agrobacterium tumefaciens (strain C58)): ispE, 4-diphosphocytidyl-2-C-methyl-D-erythritol kinase (Q8UHP8; by sequence model)
- Albidiferax ferrireducens (strain ATCC BAA-621 / DSM 15236 / T118) (Rhodoferax ferrireducens): ispE, 4-diphosphocytidyl-2-C-methyl-D-erythritol kinase (Q21XW4; by sequence model)
- Alcanivorax borkumensis (strain ATCC 700651 / DSM 11573 / NCIMB 13689 / SK2): ispE, 4-diphosphocytidyl-2-C-methyl-D-erythritol kinase (Q0VS81; by sequence model)
- Aliivibrio fischeri (strain ATCC 700601 / ES114) (Vibrio fischeri): ispE, 4-diphosphocytidyl-2-C-methyl-D-erythritol kinase (Q5E6T6; by sequence model)
- Aliivibrio fischeri (strain MJ11) (Vibrio fischeri): ispE, 4-diphosphocytidyl-2-C-methyl-D-erythritol kinase (B5FBW7; by sequence model)
- Aliivibrio salmonicida (strain LFI1238) (Vibrio salmonicida (strain LFI1238)): ispE, 4-diphosphocytidyl-2-C-methyl-D-erythritol kinase (B6EHH2; by sequence model)
- Alkalilimnicola ehrlichii (strain ATCC BAA-1101 / DSM 17681 / MLHE-1): ispE, 4-diphosphocytidyl-2-C-methyl-D-erythritol kinase (Q0AC00; by sequence model)
- Alkaliphilus metalliredigens (strain QYMF): ispE, 4-diphosphocytidyl-2-C-methyl-D-erythritol kinase (A6TWV7; by sequence model)
- Alkaliphilus oremlandii (strain OhILAs) (Clostridium oremlandii (strain OhILAs)): ispE, 4-diphosphocytidyl-2-C-methyl-D-erythritol kinase (A8ML31; by sequence model)
- Anaeromyxobacter dehalogenans (strain 2CP-C): ispE, 4-diphosphocytidyl-2-C-methyl-D-erythritol kinase (Q2IM67; by sequence model)
- Anaeromyxobacter dehalogenans (strain ATCC BAA-258 / DSM 21875 / 2CP-1): ispE, 4-diphosphocytidyl-2-C-methyl-D-erythritol kinase (B8J808; by sequence model)
- Anaeromyxobacter sp. (strain Fw109-5): ispE, 4-diphosphocytidyl-2-C-methyl-D-erythritol kinase (A7H6J9; by sequence model)
- Anaeromyxobacter sp. (strain K): ispE, 4-diphosphocytidyl-2-C-methyl-D-erythritol kinase (B4ULC6; by sequence model)
- Anaplasma marginale (strain Florida): ispE, 4-diphosphocytidyl-2-C-methyl-D-erythritol kinase (B9KIB9; by sequence model)
- Anaplasma marginale (strain St. Maries): ispE, 4-diphosphocytidyl-2-C-methyl-D-erythritol kinase (Q5PB05; by sequence model)
- Anaplasma phagocytophilum (strain HZ): ispE, 4-diphosphocytidyl-2-C-methyl-D-erythritol kinase (Q2GKD6; by sequence model)
- Aquifex aeolicus (strain VF5): ispE, 4-diphosphocytidyl-2-C-methyl-D-erythritol kinase (O67060; by sequence model)
- Arabidopsis thaliana (Mouse-ear cress): ISPE, 4-diphosphocytidyl-2-C-methyl-D-erythritol kinase, chloroplastic (O81014)
- Aromatoleum aromaticum (strain DSM 19018 / LMG 30748 / EbN1) (Azoarcus sp. (strain EbN1)): ispE, 4-diphosphocytidyl-2-C-methyl-D-erythritol kinase (Q5P725; by sequence model)
- Arthrobacter sp. (strain FB24): ispE, 4-diphosphocytidyl-2-C-methyl-D-erythritol kinase (A0JU88; by sequence model)
- Azoarcus olearius: ispE, 4-diphosphocytidyl-2-C-methyl-D-erythritol kinase (A1K3G8; by sequence model)
- Azobacteroides pseudotrichonymphae genomovar. CFP2: ispE, 4-diphosphocytidyl-2-C-methyl-D-erythritol kinase (B6YQC6; by sequence model)
- Azorhizobium caulinodans (strain ATCC 43989 / DSM 5975 / JCM 20966 / LMG 6465 / NBRC 14845 / NCIMB 13405 / ORS 571): ispE, 4-diphosphocytidyl-2-C-methyl-D-erythritol kinase (A8HU60; by sequence model)
- Bacillus anthracis: ispE, 4-diphosphocytidyl-2-C-methyl-D-erythritol kinase (Q81VZ6; by sequence model)
- Bacillus anthracis (strain A0248): ispE, 4-diphosphocytidyl-2-C-methyl-D-erythritol kinase (C3P9J0; by sequence model)
- Bacillus anthracis (strain CDC 684 / NRRL 3495): ispE, 4-diphosphocytidyl-2-C-methyl-D-erythritol kinase (C3LJ17; by sequence model)
- Bacillus cereus (strain 03BB102): ispE, 4-diphosphocytidyl-2-C-methyl-D-erythritol kinase (C1ESX4; by sequence model)
- Bacillus cereus (strain AH187): ispE, 4-diphosphocytidyl-2-C-methyl-D-erythritol kinase (B7HPV6; by sequence model)
- Bacillus cereus (strain AH820): ispE, 4-diphosphocytidyl-2-C-methyl-D-erythritol kinase (B7JK51; by sequence model)
- Bacillus cereus (strain ATCC 10987 / NRS 248): ispE, 4-diphosphocytidyl-2-C-methyl-D-erythritol kinase (Q73FG3; by sequence model)
- Bacillus cereus (strain ATCC 14579 / DSM 31 / CCUG 7414 / JCM 2152 / NBRC 15305 / NCIMB 9373 / NCTC 2599 / NRRL B-3711): ispE, 4-diphosphocytidyl-2-C-methyl-D-erythritol kinase (Q81JA2; by sequence model)
- Bacillus cereus (strain B4264): ispE, 4-diphosphocytidyl-2-C-methyl-D-erythritol kinase (B7HIL3; by sequence model)
- Bacillus cereus (strain G9842): ispE, 4-diphosphocytidyl-2-C-methyl-D-erythritol kinase (B7ISV5; by sequence model)
- Bacillus cereus (strain Q1): ispE, 4-diphosphocytidyl-2-C-methyl-D-erythritol kinase (B9IZC8; by sequence model)
- Bacillus cereus (strain ZK / E33L): ispE, 4-diphosphocytidyl-2-C-methyl-D-erythritol kinase (Q63HI8; by sequence model)
- Bacillus cytotoxicus (strain DSM 22905 / CIP 110041 / 391-98 / NVH 391-98): ispE, 4-diphosphocytidyl-2-C-methyl-D-erythritol kinase (A7GJV7; by sequence model)
- Bacillus licheniformis (strain ATCC 14580 / DSM 13 / JCM 2505 / CCUG 7422 / NBRC 12200 / NCIMB 9375 / NCTC 10341 / NRRL NRS-1264 / Gibson 46): ispE, 4-diphosphocytidyl-2-C-methyl-D-erythritol kinase (Q65PH5; by sequence model)
- Bacillus mycoides (strain KBAB4) (Bacillus weihenstephanensis): ispE, 4-diphosphocytidyl-2-C-methyl-D-erythritol kinase (A9VN58; by sequence model)
- Bacillus pumilus (strain SAFR-032): ispE, 4-diphosphocytidyl-2-C-methyl-D-erythritol kinase (A8F913; by sequence model)
- Bacillus subtilis (strain 168): ispE, 4-diphosphocytidyl-2-C-methyl-D-erythritol kinase (P37550)
- Bacillus thuringiensis (strain Al Hakam): ispE, 4-diphosphocytidyl-2-C-methyl-D-erythritol kinase (A0R8B7; by sequence model)
- Bacillus thuringiensis subsp. konkukian (strain 97-27): ispE, 4-diphosphocytidyl-2-C-methyl-D-erythritol kinase (Q6HPX2; by sequence model)
- Bacillus velezensis (strain DSM 23117 / BGSC 10A6 / LMG 26770 / FZB42) (Bacillus amyloliquefaciens subsp. plantarum): ispE, 4-diphosphocytidyl-2-C-methyl-D-erythritol kinase (A7Z0G9; by sequence model)
- Bacteroides fragilis (strain ATCC 25285 / DSM 2151 / CCUG 4856 / JCM 11019 / LMG 10263 / NCTC 9343 / Onslow / VPI 2553 / EN-2): ispE, 4-diphosphocytidyl-2-C-methyl-D-erythritol kinase (Q5LC56; by sequence model)
- Bacteroides fragilis (strain YCH46): ispE, 4-diphosphocytidyl-2-C-methyl-D-erythritol kinase (Q64T40; by sequence model)
- Bacteroides thetaiotaomicron (strain ATCC 29148 / DSM 2079 / JCM 5827 / CCUG 10774 / NCTC 10582 / VPI-5482 / E50): ispE, 4-diphosphocytidyl-2-C-methyl-D-erythritol kinase (Q8AA41; by sequence model)
- Bartonella bacilliformis (strain ATCC 35685 / KC583 / Herrer 020/F12,63): ispE, 4-diphosphocytidyl-2-C-methyl-D-erythritol kinase (A1URV3; by sequence model)
- Bartonella henselae (strain ATCC 49882 / DSM 28221 / CCUG 30454 / Houston 1) (Rochalimaea henselae): ispE, 4-diphosphocytidyl-2-C-methyl-D-erythritol kinase (Q6G4E4; by sequence model)
- Bartonella quintana (strain Toulouse) (Rochalimaea quintana): ispE, 4-diphosphocytidyl-2-C-methyl-D-erythritol kinase (Q6G0G3; by sequence model)
- Bartonella tribocorum (strain DSM 28219 / CCUG 45778 / CIP 105476 / IBS 506): ispE, 4-diphosphocytidyl-2-C-methyl-D-erythritol kinase (A9IQK8; by sequence model)
- Baumannia cicadellinicola subsp. Homalodisca coagulata: ispE, 4-diphosphocytidyl-2-C-methyl-D-erythritol kinase (Q1LTH3; by sequence model)
- Bifidobacterium adolescentis (strain ATCC 15703 / DSM 20083 / NCTC 11814 / E194a): ispE, 4-diphosphocytidyl-2-C-methyl-D-erythritol kinase (A1A3W4; by sequence model)
- Bifidobacterium longum (strain DJO10A): ispE, 4-diphosphocytidyl-2-C-methyl-D-erythritol kinase (B3DP37; by sequence model)
- Bifidobacterium longum (strain NCC 2705): ispE, 4-diphosphocytidyl-2-C-methyl-D-erythritol kinase (Q8G6I4; by sequence model)
- Bifidobacterium longum subsp. infantis (strain ATCC 15697 / DSM 20088 / JCM 1222 / NCTC 11817 / S12): ispE, 4-diphosphocytidyl-2-C-methyl-D-erythritol kinase (B7GPE4; by sequence model)
- Blochmanniella pennsylvanica (strain BPEN): ispE, 4-diphosphocytidyl-2-C-methyl-D-erythritol kinase (Q492W0; by sequence model)
- Bordetella bronchiseptica (strain ATCC BAA-588 / NCTC 13252 / RB50) (Alcaligenes bronchisepticus): ispE, 4-diphosphocytidyl-2-C-methyl-D-erythritol kinase (Q7WNY5; by sequence model)
- Bordetella parapertussis (strain 12822 / ATCC BAA-587 / NCTC 13253): ispE, 4-diphosphocytidyl-2-C-methyl-D-erythritol kinase (Q7W182; by sequence model)
- Bordetella pertussis (strain Tohama I / ATCC BAA-589 / NCTC 13251): ispE, 4-diphosphocytidyl-2-C-methyl-D-erythritol kinase (Q7VUH0; by sequence model)
- Bradyrhizobium diazoefficiens (strain JCM 10833 / BCRC 13528 / IAM 13628 / NBRC 14792 / USDA 110): ispE, 4-diphosphocytidyl-2-C-methyl-D-erythritol kinase (Q89S79; by sequence model)
- Bradyrhizobium sp. (strain BTAi1 / ATCC BAA-1182): ispE, 4-diphosphocytidyl-2-C-methyl-D-erythritol kinase (A5EEC6; by sequence model)
- Bradyrhizobium sp. (strain ORS 278): ispE, 4-diphosphocytidyl-2-C-methyl-D-erythritol kinase (A4YPQ3; by sequence model)
- Brevibacillus brevis (strain 47 / JCM 6285 / NBRC 100599): ispE, 4-diphosphocytidyl-2-C-methyl-D-erythritol kinase (C0ZHC9; by sequence model)
- Brucella abortus (strain 2308): ispE, 4-diphosphocytidyl-2-C-methyl-D-erythritol kinase (Q2YMB5; by sequence model)
- Brucella abortus biovar 1 (strain 9-941): ispE, 4-diphosphocytidyl-2-C-methyl-D-erythritol kinase (Q57EW9; by sequence model)
- Brucella melitensis biotype 1 (strain ATCC 23456 / CCUG 17765 / NCTC 10094 / 16M): ispE, 4-diphosphocytidyl-2-C-methyl-D-erythritol kinase (Q8YFI3; by sequence model)
- Brucella suis biovar 1 (strain 1330): ispE, 4-diphosphocytidyl-2-C-methyl-D-erythritol kinase (Q8G2D0; by sequence model)
- Buchnera aphidicola subsp. Acyrthosiphon pisum (strain APS) (Acyrthosiphon pisum symbiotic bacterium): ispE, 4-diphosphocytidyl-2-C-methyl-D-erythritol kinase (P57267; by sequence model)
- Buchnera aphidicola subsp. Schizaphis graminum (strain Sg): ispE, 4-diphosphocytidyl-2-C-methyl-D-erythritol kinase (Q8K9X1; by sequence model)
- Burkholderia ambifaria (strain ATCC BAA-244 / DSM 16087 / CCUG 44356 / LMG 19182 / AMMD) (Burkholderia cepacia (strain AMMD)): ispE, 4-diphosphocytidyl-2-C-methyl-D-erythritol kinase (Q0BBQ6; by sequence model)
- Burkholderia ambifaria (strain MC40-6): ispE, 4-diphosphocytidyl-2-C-methyl-D-erythritol kinase (B1YN51; by sequence model)
- Burkholderia cenocepacia (strain ATCC BAA-245 / DSM 16553 / LMG 16656 / NCTC 13227 / J2315 / CF5610) (Burkholderia cepacia (strain J2315)): ispE, 4-diphosphocytidyl-2-C-methyl-D-erythritol kinase (B4EAR4; by sequence model)
- Burkholderia cenocepacia (strain HI2424): ispE, 4-diphosphocytidyl-2-C-methyl-D-erythritol kinase (A0KAM4; by sequence model)
- Burkholderia lata (strain ATCC 17760 / DSM 23089 / LMG 22485 / NCIMB 9086 / R18194 / 383): ispE, 4-diphosphocytidyl-2-C-methyl-D-erythritol kinase (Q39CU1; by sequence model)
- Burkholderia mallei (strain ATCC 23344): ispE, 4-diphosphocytidyl-2-C-methyl-D-erythritol kinase (Q62FC4; by sequence model)
- Burkholderia mallei (strain NCTC 10229): ispE, 4-diphosphocytidyl-2-C-methyl-D-erythritol kinase (A2S6B7; by sequence model)
- Burkholderia mallei (strain NCTC 10247): ispE, 4-diphosphocytidyl-2-C-methyl-D-erythritol kinase (A3MQB6; by sequence model)
- Burkholderia mallei (strain SAVP1): ispE, 4-diphosphocytidyl-2-C-methyl-D-erythritol kinase (A1UZN5; by sequence model)
- Burkholderia multivorans (strain ATCC 17616 / 249): ispE, 4-diphosphocytidyl-2-C-methyl-D-erythritol kinase (A9AEY9; by sequence model)
- Burkholderia orbicola (strain AU 1054): ispE, 4-diphosphocytidyl-2-C-methyl-D-erythritol kinase (Q1BTG7; by sequence model)
- Burkholderia orbicola (strain MC0-3): ispE, 4-diphosphocytidyl-2-C-methyl-D-erythritol kinase (B1JYP8; by sequence model)
- Burkholderia pseudomallei (strain 1106a): ispE, 4-diphosphocytidyl-2-C-methyl-D-erythritol kinase (A3NR98; by sequence model)
- Burkholderia pseudomallei (strain 1710b): ispE, 4-diphosphocytidyl-2-C-methyl-D-erythritol kinase (Q3JW85; by sequence model)
- Burkholderia pseudomallei (strain 668): ispE, 4-diphosphocytidyl-2-C-methyl-D-erythritol kinase (A3N5K2; by sequence model)
- Burkholderia pseudomallei (strain K96243): ispE, 4-diphosphocytidyl-2-C-methyl-D-erythritol kinase (Q63XL7; by sequence model)
- Burkholderia thailandensis (strain ATCC 700388 / DSM 13276 / CCUG 48851 / CIP 106301 / E264): ispE, 4-diphosphocytidyl-2-C-methyl-D-erythritol kinase (Q2T1B6; by sequence model)
- Burkholderia vietnamiensis (strain G4 / LMG 22486) (Burkholderia cepacia (strain R1808)): ispE, 4-diphosphocytidyl-2-C-methyl-D-erythritol kinase (A4JHZ4; by sequence model)
- Caldanaerobacter subterraneus subsp. tengcongensis (strain DSM 15242 / JCM 11007 / NBRC 100824 / MB4) (Thermoanaerobacter tengcongensis): ispE, 4-diphosphocytidyl-2-C-methyl-D-erythritol kinase (Q8R765; by sequence model)
- Caldicellulosiruptor bescii (strain ATCC BAA-1888 / DSM 6725 / KCTC 15123 / Z-1320) (Anaerocellum thermophilum): ispE, 4-diphosphocytidyl-2-C-methyl-D-erythritol kinase (B9MJX8; by sequence model)
- Caldicellulosiruptor saccharolyticus (strain ATCC 43494 / DSM 8903 / Tp8T 6331): ispE, 4-diphosphocytidyl-2-C-methyl-D-erythritol kinase (A4XLL8; by sequence model)
- Campylobacter jejuni (strain RM1221): ispE, 4-diphosphocytidyl-2-C-methyl-D-erythritol kinase (Q5HU00; by sequence model)
- Campylobacter jejuni subsp. doylei (strain ATCC BAA-1458 / RM4099 / 269.97): ispE, 4-diphosphocytidyl-2-C-methyl-D-erythritol kinase (A7H2Q3; by sequence model)
- Campylobacter jejuni subsp. jejuni serotype O:2 (strain ATCC 700819 / NCTC 11168): ispE, 4-diphosphocytidyl-2-C-methyl-D-erythritol kinase (Q9PNJ0; by sequence model)
- Campylobacter jejuni subsp. jejuni serotype O:23/36 (strain 81-176): ispE, 4-diphosphocytidyl-2-C-methyl-D-erythritol kinase (A1W091; by sequence model)
- Campylobacter jejuni subsp. jejuni serotype O:6 (strain 81116 / NCTC 11828): ispE, 4-diphosphocytidyl-2-C-methyl-D-erythritol kinase (A8FMF7; by sequence model)
- Carboxydothermus hydrogenoformans (strain ATCC BAA-161 / DSM 6008 / Z-2901): ispE, 4-diphosphocytidyl-2-C-methyl-D-erythritol kinase (Q3AFM4; by sequence model)
- Caulobacter sp. (strain K31): ispE, 4-diphosphocytidyl-2-C-methyl-D-erythritol kinase (B0T7V9; by sequence model)
- Caulobacter vibrioides (strain ATCC 19089 / CIP 103742 / CB 15) (Caulobacter crescentus): ispE, 4-diphosphocytidyl-2-C-methyl-D-erythritol kinase (Q9A8L7; by sequence model)
- Caulobacter vibrioides (strain NA1000 / CB15N) (Caulobacter crescentus): ispE, 4-diphosphocytidyl-2-C-methyl-D-erythritol kinase (B8H510; by sequence model)
- Cellvibrio japonicus (strain Ueda107) (Pseudomonas fluorescens subsp. cellulosa): ispE, 4-diphosphocytidyl-2-C-methyl-D-erythritol kinase (B3PJN8; by sequence model)
- Cereibacter sphaeroides (strain ATCC 17023 / DSM 158 / JCM 6121 / CCUG 31486 / LMG 2827 / NBRC 12203 / NCIMB 8253 / ATH 2.4.1.) (Rhodobacter sphaeroides): ispE, 4-diphosphocytidyl-2-C-methyl-D-erythritol kinase (Q3J5K7; by sequence model)
- Cereibacter sphaeroides (strain ATCC 17025 / ATH 2.4.3) (Rhodobacter sphaeroides): ispE, 4-diphosphocytidyl-2-C-methyl-D-erythritol kinase (A4WVE5; by sequence model)
- Cereibacter sphaeroides (strain ATCC 17029 / ATH 2.4.9) (Rhodobacter sphaeroides): ispE, 4-diphosphocytidyl-2-C-methyl-D-erythritol kinase (A3PGS6; by sequence model)
- Cereibacter sphaeroides (strain KD131 / KCTC 12085) (Rhodobacter sphaeroides): ispE, 4-diphosphocytidyl-2-C-methyl-D-erythritol kinase (B9KLF9; by sequence model)
- Chelativorans sp. (strain BNC1): ispE, 4-diphosphocytidyl-2-C-methyl-D-erythritol kinase (Q11KG9; by sequence model)
- Chlamydia abortus (strain DSM 27085 / S26/3) (Chlamydophila abortus): ispE, 4-diphosphocytidyl-2-C-methyl-D-erythritol kinase (Q5L568; by sequence model)
- Chlamydia caviae (strain ATCC VR-813 / DSM 19441 / 03DC25 / GPIC) (Chlamydophila caviae): ispE, 4-diphosphocytidyl-2-C-methyl-D-erythritol kinase (Q821X0; by sequence model)
- Chlamydia felis (strain Fe/C-56) (Chlamydophila felis): ispE, 4-diphosphocytidyl-2-C-methyl-D-erythritol kinase (Q255R7; by sequence model)
- Chlamydia muridarum (strain MoPn / Nigg): ispE, 4-diphosphocytidyl-2-C-methyl-D-erythritol kinase (Q9PLC0; by sequence model)
- Chlamydia trachomatis serovar A (strain ATCC VR-571B / DSM 19440 / HAR-13): ispE, 4-diphosphocytidyl-2-C-methyl-D-erythritol kinase (Q3KKN7; by sequence model)
- Chlamydia trachomatis serovar D (strain ATCC VR-885 / DSM 19411 / UW-3/Cx): ispE, 4-diphosphocytidyl-2-C-methyl-D-erythritol kinase (O84810; by sequence model)
- Chlamydia trachomatis serovar L2 (strain ATCC VR-902B / DSM 19102 / 434/Bu): ispE, 4-diphosphocytidyl-2-C-methyl-D-erythritol kinase (B0B931; by sequence model)
- Chlamydia trachomatis serovar L2b (strain UCH-1/proctitis): ispE, 4-diphosphocytidyl-2-C-methyl-D-erythritol kinase (B0BAR0; by sequence model)
- Chlorobaculum parvum (strain DSM 263 / NCIMB 8327) (Chlorobium vibrioforme subsp. thiosulfatophilum): ispE, 4-diphosphocytidyl-2-C-methyl-D-erythritol kinase (B3QPX7; by sequence model)
- Chlorobaculum tepidum (strain ATCC 49652 / DSM 12025 / NBRC 103806 / TLS) (Chlorobium tepidum): ispE, 4-diphosphocytidyl-2-C-methyl-D-erythritol kinase (Q8KCC7; by sequence model)
- Chlorobium chlorochromatii (strain CaD3): ispE, 4-diphosphocytidyl-2-C-methyl-D-erythritol kinase (Q3AQY2; by sequence model)
- Chlorobium limicola (strain DSM 245 / NBRC 103803 / 6330): ispE, 4-diphosphocytidyl-2-C-methyl-D-erythritol kinase (B3EE40; by sequence model)
- Chlorobium luteolum (strain DSM 273 / BCRC 81028 / 2530) (Pelodictyon luteolum): ispE, 4-diphosphocytidyl-2-C-methyl-D-erythritol kinase (Q3B2S6; by sequence model)
- Chlorobium phaeobacteroides (strain BS1): ispE, 4-diphosphocytidyl-2-C-methyl-D-erythritol kinase (B3EP19; by sequence model)
- Chlorobium phaeobacteroides (strain DSM 266 / SMG 266 / 2430): ispE, 4-diphosphocytidyl-2-C-methyl-D-erythritol kinase (A1BHM3; by sequence model)
- Chlorobium phaeovibrioides (strain DSM 265 / 1930) (Prosthecochloris vibrioformis (strain DSM 265)): ispE, 4-diphosphocytidyl-2-C-methyl-D-erythritol kinase (A4SFS4; by sequence model)
- Chloroherpeton thalassium (strain ATCC 35110 / GB-78): ispE, 4-diphosphocytidyl-2-C-methyl-D-erythritol kinase (B3QW77; by sequence model)
- Chromobacterium violaceum (strain ATCC 12472 / DSM 30191 / JCM 1249 / CCUG 213 / NBRC 12614 / NCIMB 9131 / NCTC 9757 / MK): ispE, 4-diphosphocytidyl-2-C-methyl-D-erythritol kinase (Q7NQS8; by sequence model)
- Chromohalobacter israelensis (strain ATCC BAA-138 / DSM 3043 / CIP 106854 / NCIMB 13768 / 1H11) (Chromohalobacter salexigens): ispE, 4-diphosphocytidyl-2-C-methyl-D-erythritol kinase (Q1QXD0; by sequence model)
- Citrifermentans bemidjiense (strain ATCC BAA-1014 / DSM 16622 / JCM 12645 / Bem) (Geobacter bemidjiensis): ispE, 4-diphosphocytidyl-2-C-methyl-D-erythritol kinase (B5EHY0; by sequence model)
- Citrobacter koseri (strain ATCC BAA-895 / CDC 4225-83 / SGSC4696): ispE, 4-diphosphocytidyl-2-C-methyl-D-erythritol kinase (A8AFZ9; by sequence model)
- Clavibacter michiganensis subsp. michiganensis (strain NCPPB 382): ispE, 4-diphosphocytidyl-2-C-methyl-D-erythritol kinase (A5CTL3; by sequence model)
- Clavibacter sepedonicus (Clavibacter michiganensis subsp. sepedonicus): ispE, 4-diphosphocytidyl-2-C-methyl-D-erythritol kinase (B0RGI6; by sequence model)
- Clostridioides difficile (strain 630) (Peptoclostridium difficile): ispE, 4-diphosphocytidyl-2-C-methyl-D-erythritol kinase (Q181G8; by sequence model)
- Clostridium acetobutylicum (strain ATCC 824 / DSM 792 / JCM 1419 / IAM 19013 / LMG 5710 / NBRC 13948 / NRRL B-527 / VKM B-1787 / 2291 / W): ispE, 4-diphosphocytidyl-2-C-methyl-D-erythritol kinase (Q97F51; by sequence model)
- Clostridium beijerinckii (strain ATCC 51743 / NCIMB 8052) (Clostridium acetobutylicum): ispE, 4-diphosphocytidyl-2-C-methyl-D-erythritol kinase (A6LQF2; by sequence model)
- Clostridium botulinum (strain 657 / Type Ba4): ispE, 4-diphosphocytidyl-2-C-methyl-D-erythritol kinase (C3KYF7; by sequence model)
- Clostridium botulinum (strain ATCC 19397 / Type A): ispE, 4-diphosphocytidyl-2-C-methyl-D-erythritol kinase (A7FQF0; by sequence model)
- Clostridium botulinum (strain Alaska E43 / Type E3): ispE, 4-diphosphocytidyl-2-C-methyl-D-erythritol kinase (B2UZH3; by sequence model)
- Clostridium botulinum (strain Eklund 17B / Type B): ispE, 4-diphosphocytidyl-2-C-methyl-D-erythritol kinase (B2TJM0; by sequence model)
- Clostridium botulinum (strain Hall / ATCC 3502 / NCTC 13319 / Type A): ispE, 4-diphosphocytidyl-2-C-methyl-D-erythritol kinase (A5HY17; by sequence model)
- Clostridium botulinum (strain Kyoto / Type A2): ispE, 4-diphosphocytidyl-2-C-methyl-D-erythritol kinase (C1FQ79; by sequence model)
- Clostridium botulinum (strain Langeland / NCTC 10281 / Type F): ispE, 4-diphosphocytidyl-2-C-methyl-D-erythritol kinase (A7G9M4; by sequence model)
- Clostridium botulinum (strain Loch Maree / Type A3): ispE, 4-diphosphocytidyl-2-C-methyl-D-erythritol kinase (B1KSP3; by sequence model)
- Clostridium botulinum (strain Okra / Type B1): ispE, 4-diphosphocytidyl-2-C-methyl-D-erythritol kinase (B1IE03; by sequence model)
- Clostridium kluyveri (strain ATCC 8527 / DSM 555 / NBRC 12016 / NCIMB 10680 / K1): ispE, 4-diphosphocytidyl-2-C-methyl-D-erythritol kinase (A5N3L3; by sequence model)
- Clostridium kluyveri (strain NBRC 12016): ispE, 4-diphosphocytidyl-2-C-methyl-D-erythritol kinase (B9DX96; by sequence model)
- Clostridium novyi (strain NT): ispE, 4-diphosphocytidyl-2-C-methyl-D-erythritol kinase (A0Q330; by sequence model)
- Clostridium perfringens (strain 13 / Type A): ispE, 4-diphosphocytidyl-2-C-methyl-D-erythritol kinase (Q8XIA9; by sequence model)
- Clostridium perfringens (strain ATCC 13124 / DSM 756 / JCM 1290 / NCIMB 6125 / NCTC 8237 / Type A): ispE, 4-diphosphocytidyl-2-C-methyl-D-erythritol kinase (Q0TNA0; by sequence model)
- Clostridium perfringens (strain SM101 / Type A): ispE, 4-diphosphocytidyl-2-C-methyl-D-erythritol kinase (Q0SQX1; by sequence model)
- Clostridium tetani (strain Massachusetts / E88): ispE, 4-diphosphocytidyl-2-C-methyl-D-erythritol kinase (Q899A2; by sequence model)
- Colwellia psychrerythraea (strain 34H / ATCC BAA-681) (Vibrio psychroerythus): ispE, 4-diphosphocytidyl-2-C-methyl-D-erythritol kinase (Q47Y90; by sequence model)
- Corynebacterium diphtheriae (strain ATCC 700971 / NCTC 13129 / Biotype gravis): ispE, 4-diphosphocytidyl-2-C-methyl-D-erythritol kinase (Q6NIA1; by sequence model)
- Corynebacterium efficiens (strain DSM 44549 / YS-314 / AJ 12310 / JCM 11189 / NBRC 100395): ispE, 4-diphosphocytidyl-2-C-methyl-D-erythritol kinase (Q8FQZ4; by sequence model)
- Corynebacterium glutamicum (strain ATCC 13032 / DSM 20300 / JCM 1318 / BCRC 11384 / CCUG 27702 / LMG 3730 / NBRC 12168 / NCIMB 10025 / NRRL B-2784 / 534): ispE, 4-diphosphocytidyl-2-C-methyl-D-erythritol kinase (Q8NRY0; by sequence model)
- Corynebacterium glutamicum (strain R): ispE, 4-diphosphocytidyl-2-C-methyl-D-erythritol kinase (A4QCP1; by sequence model)
- Corynebacterium jeikeium (strain K411): ispE, 4-diphosphocytidyl-2-C-methyl-D-erythritol kinase (Q4JU24; by sequence model)
- Cronobacter sakazakii (strain ATCC BAA-894) (Enterobacter sakazakii): ispE, 4-diphosphocytidyl-2-C-methyl-D-erythritol kinase (A7MKB5; by sequence model)
- Cupriavidus metallidurans (strain ATCC 43123 / DSM 2839 / NBRC 102507 / CH34) (Ralstonia metallidurans): ispE, 4-diphosphocytidyl-2-C-methyl-D-erythritol kinase (Q1LRQ0; by sequence model)
- Cupriavidus necator (strain ATCC 17699 / DSM 428 / KCTC 22496 / NCIMB 10442 / H16 / Stanier 337) (Ralstonia eutropha): ispE, 4-diphosphocytidyl-2-C-methyl-D-erythritol kinase (Q0KEP7; by sequence model)
- Cupriavidus pinatubonensis (strain JMP 134 / LMG 1197) (Cupriavidus necator (strain JMP 134)): ispE, 4-diphosphocytidyl-2-C-methyl-D-erythritol kinase (Q476F8; by sequence model)
- Cupriavidus taiwanensis (strain DSM 17343 / BCRC 17206 / CCUG 44338 / CIP 107171 / LMG 19424 / R1) (Ralstonia taiwanensis (strain LMG 19424)): ispE, 4-diphosphocytidyl-2-C-methyl-D-erythritol kinase (B2AGT9; by sequence model)
- Cutibacterium acnes (strain DSM 16379 / KPA171202) (Propionibacterium acnes): ispE, 4-diphosphocytidyl-2-C-methyl-D-erythritol kinase (Q6AAD6; by sequence model)
- Cyanothece sp. (strain PCC 7425 / ATCC 29141): ispE, 4-diphosphocytidyl-2-C-methyl-D-erythritol kinase (B8HU41; by sequence model)
- Cytophaga hutchinsonii (strain ATCC 33406 / DSM 1761 / CIP 103989 / NBRC 15051 / NCIMB 9469 / D465): ispE, 4-diphosphocytidyl-2-C-methyl-D-erythritol kinase (Q11VT3; by sequence model)
- Dechloromonas aromatica (strain RCB): ispE, 4-diphosphocytidyl-2-C-methyl-D-erythritol kinase (Q479M3; by sequence model)
- Dehalococcoides mccartyi (strain ATCC BAA-2100 / JCM 16839 / KCTC 5957 / BAV1): ispE, 4-diphosphocytidyl-2-C-methyl-D-erythritol kinase (A5FS53; by sequence model)
- Dehalococcoides mccartyi (strain ATCC BAA-2266 / KCTC 15142 / 195) (Dehalococcoides ethenogenes (strain 195)): ispE, 4-diphosphocytidyl-2-C-methyl-D-erythritol kinase (Q3Z9E9; by sequence model)
- Dehalococcoides mccartyi (strain CBDB1): ispE, 4-diphosphocytidyl-2-C-methyl-D-erythritol kinase (Q3ZZE5; by sequence model)
- Deinococcus geothermalis (strain DSM 11300 / CIP 105573 / AG-3a): ispE, 4-diphosphocytidyl-2-C-methyl-D-erythritol kinase (Q1J201; by sequence model)
- Deinococcus radiodurans (strain ATCC 13939 / DSM 20539 / JCM 16871 / CCUG 27074 / LMG 4051 / NBRC 15346 / NCIMB 9279 / VKM B-1422 / R1): ispE, 4-diphosphocytidyl-2-C-methyl-D-erythritol kinase (Q9RR89; by sequence model)
- Delftia acidovorans (strain DSM 14801 / SPH-1): ispE, 4-diphosphocytidyl-2-C-methyl-D-erythritol kinase (A9BP16; by sequence model)
- Desulfitobacterium hafniense (strain DSM 10664 / DCB-2): ispE, 4-diphosphocytidyl-2-C-methyl-D-erythritol kinase (B8FY51; by sequence model)
- Desulfitobacterium hafniense (strain Y51): ispE, 4-diphosphocytidyl-2-C-methyl-D-erythritol kinase (Q251V5; by sequence model)
- Desulforamulus reducens (strain ATCC BAA-1160 / DSM 100696 / MI-1) (Desulfotomaculum reducens): ispE, 4-diphosphocytidyl-2-C-methyl-D-erythritol kinase (A4J0P1; by sequence model)
- Desulfotalea psychrophila (strain LSv54 / DSM 12343): ispE, 4-diphosphocytidyl-2-C-methyl-D-erythritol kinase (Q6AJL6; by sequence model)
- Dinoroseobacter shibae (strain DSM 16493 / NCIMB 14021 / DFL 12): ispE, 4-diphosphocytidyl-2-C-methyl-D-erythritol kinase (A8LL57; by sequence model)
- Ectopseudomonas mendocina (strain ymp) (Pseudomonas mendocina): ispE, 4-diphosphocytidyl-2-C-methyl-D-erythritol kinase (A4XR57; by sequence model)
